Journey on the Radical SAM Road as an Accidental Pilgrim
Journey on the Radical SAM Road as an Accidental Pilgrim. Vahe Bandarian. ACS Bio Med Chem Au. 2022 Jun 15;2(3):187-195. PMC9204691, F6

Biosynthesis of wybutosine. The biosynthetic pathway to yW consists of five SAM-dependent steps. TYW1 catalyzes the second step, which entails condensation of pyruvate with m1G to form imG-14. The reaction product retains C-2 and C-3 of pyruvate. The fate of C-1 of pyruvate remains to be established.

Possible Homo sapiens genes, matched automatically to the figure's text: TRMT5, TYW1
